ZDB-PUB-190826-18 enabled by cemip2 Drer
Organism: Danio rerio
Type: Gene Ontology causal activity model
Gene products: cemip2

Activities:
1. hyalurononglucosaminidase activity, enabled by cemip2 [direct assay, mutant phenotype: PMID 28118600, PMID 31444829]
   part of: regulation of Wnt signaling pathway [PMID 31444829]
2. regulation of Wnt signaling pathway
   regulates step 3 (Wnt signaling pathway) [mutant phenotype: PMID 31444829]
3. Wnt signaling pathway
   part of: atrioventricular canal development [PMID 31444829]